MNXR180022: 4-carboxymethylenebut-2-en-4-olide lactonohydrolase

Reaction: Maleylacetate (MNXM1363850) + ADP (MNXM40333) = cis-4-carboxymethylenebut-2-en-4-olide (MNXM732407) + H2O (WATER)
Not balanced or not checked.
Compounds:
- Maleylacetate (MNXM1363850; seedM:cpd01498), C6H4O5, charge -2, SMILES O=C([O-])/C=C\C(=O)CC(=O)[O-]
- ADP (MNXM40333; chebi:456216), C10H12N5O10P2, charge -3, SMILES NC1=NC=NC2=C1N=CN2[C@@H]1O[C@H](COP(=O)([O-])OP(=O)([O-])[O-])[C@@H](O)[C@H]1O
- cis-4-carboxymethylenebut-2-en-4-olide (MNXM732407; chebi:18371), C6H4O4, charge 0, SMILES O=C(O)/C=C1\C=CC(=O)O1
- H2O (WATER; mnx:WATER), H2O, charge 0, SMILES [H]O[H]
EC numbers: 3.1.1.45 (carboxymethylenebutenolidase)

The same reaction in each source database:
- ModelSEED rxn31716 (4-carboxymethylenebut-2-en-4-olide lactonohydrolase; R06838_c): H2O + trans-4-Carboxymethylenebut-2-en-4-olide = ADP + Maleylacetate
